Plant Extracts (part 6 of 21)
Homo sapiens, Comparative Toxicogenomics Database, MeSH D010936

- [Plant Extracts co-treated with Resveratrol] results in decreased expression of EFEMP1 mRNA (PMID 23557933)
- [Plant Extracts co-treated with Resveratrol] results in decreased expression of EFHD1 mRNA (PMID 23557933)
- [Plant Extracts co-treated with Resveratrol] results in decreased expression of EFHD2 mRNA (PMID 23557933)
- [Plant Extracts co-treated with Resveratrol] results in increased expression of EFL1 mRNA (PMID 23557933)
- [Plant Extracts co-treated with Resveratrol] results in increased expression of EFR3A mRNA (PMID 23557933)
- [Plant Extracts results in increased abundance of Cannabinoids] inhibits the reaction [TNF protein results in increased expression of EGF mRNA] (PMID 31250491)
- [Plant Extracts co-treated with Resveratrol] results in decreased expression of EGFL7 mRNA (PMID 23557933)
- [Plant Extracts co-treated with Resveratrol] results in decreased expression of EGFR mRNA (PMID 23557933)
- [Plant Extracts results in increased abundance of Cannabinoids] inhibits the reaction [TNF protein results in increased expression of EGFR mRNA] (PMID 31250491)
- [Plant Extracts co-treated with Resveratrol] results in decreased expression of EGR4 mRNA (PMID 23557933)
- [Plant Extracts co-treated with Resveratrol] results in increased expression of EHBP1 mRNA (PMID 23557933)
- [Plant Extracts co-treated with Resveratrol] results in decreased expression of EHBP1L1 mRNA (PMID 23557933)
- [Plant Extracts co-treated with Resveratrol] results in decreased expression of EHD2 mRNA (PMID 23557933)
- [Plant Extracts co-treated with Resveratrol] results in increased expression of EID1 mRNA (PMID 23557933)
- [Plant Extracts co-treated with Resveratrol] results in increased expression of EIF1AX mRNA (PMID 23557933)
- [Plant Extracts co-treated with Resveratrol] results in increased expression of EIF2A mRNA (PMID 23557933)
- Plant Extracts affects the reaction [Lipopolysaccharides affects the expression of EIF2AK2 mRNA] (PMID 28070326)
- [Plant Extracts co-treated with Resveratrol] results in increased expression of EIF2AK2 mRNA (PMID 23557933)
- [Plant Extracts co-treated with Resveratrol] results in increased expression of EIF2AK3 mRNA (PMID 23557933)
- [Plant Extracts co-treated with Resveratrol] results in increased expression of EIF2AK4 mRNA (PMID 23557933)
- [Plant Extracts co-treated with Resveratrol] results in increased expression of EIF2B1 mRNA (PMID 23557933)
- [Plant Extracts co-treated with Resveratrol] results in increased expression of EIF2B3 mRNA (PMID 23557933)
- [Plant Extracts co-treated with Resveratrol] results in increased expression of EIF2B5 mRNA (PMID 23557933)
- [Plant Extracts co-treated with Resveratrol] results in increased expression of EIF2S1 mRNA (PMID 23557933)
- [Plant Extracts co-treated with Resveratrol] results in increased expression of EIF2S2 mRNA (PMID 23557933)
- [Plant Extracts co-treated with Resveratrol] results in increased expression of EIF2S3 mRNA (PMID 23557933)
- [Plant Extracts co-treated with Resveratrol] results in increased expression of EIF3J mRNA (PMID 23557933)
- [Plant Extracts co-treated with Resveratrol] results in increased expression of EIF3K mRNA (PMID 23557933)
- [Plant Extracts co-treated with Resveratrol] results in increased expression of EIF4A2 mRNA (PMID 23557933)
- [Plant Extracts co-treated with Resveratrol] results in increased expression of ELAC1 mRNA (PMID 23557933)
- [Plant Extracts co-treated with Resveratrol] results in increased expression of ELAC2 mRNA (PMID 23557933)
- [Plant Extracts co-treated with Resveratrol] results in increased expression of ELF2 mRNA (PMID 23557933)
- [Plant Extracts co-treated with Resveratrol] results in decreased expression of ELF3 mRNA (PMID 23557933)
- Plant Extracts inhibits the reaction [Oxygen deficiency results in increased expression of ELK1 mRNA] (PMID 23452621)
- [Plant Extracts co-treated with Resveratrol] results in increased expression of ELMOD2 mRNA (PMID 23557933)
- [Plant Extracts co-treated with Resveratrol] results in decreased expression of ELOA3BP mRNA (PMID 23557933)
- [Plant Extracts co-treated with Resveratrol] results in decreased expression of ELOA3P mRNA (PMID 23557933)
- [Plant Extracts co-treated with Resveratrol] results in increased expression of ELOC mRNA (PMID 23557933)
- [Plant Extracts co-treated with Resveratrol] results in increased expression of ELOVL6 mRNA (PMID 23557933)
- [Plant Extracts co-treated with Resveratrol] results in increased expression of ELP1 mRNA (PMID 23557933)
- [Plant Extracts co-treated with Resveratrol] results in increased expression of ELP2 mRNA (PMID 23557933)
- [Plant Extracts co-treated with Resveratrol] results in increased expression of ELP4 mRNA (PMID 23557933)
- [Plant Extracts co-treated with Resveratrol] results in increased expression of EMC1 mRNA (PMID 23557933)
- [Plant Extracts co-treated with Resveratrol] results in increased expression of EMC4 mRNA (PMID 23557933)
- [Plant Extracts co-treated with Resveratrol] results in decreased expression of EMD mRNA (PMID 23557933)
- [Plant Extracts co-treated with Resveratrol] results in decreased expression of EME2 mRNA (PMID 23557933)
- [Plant Extracts co-treated with Resveratrol] results in increased expression of EMG1 mRNA (PMID 23557933)
- [Plant Extracts co-treated with Resveratrol] results in increased expression of EMILIN2 mRNA (PMID 23557933)
- [Plant Extracts co-treated with Resveratrol] results in decreased expression of EMX2 mRNA (PMID 23557933)
- [Plant Extracts co-treated with Resveratrol] results in decreased expression of EN1 mRNA (PMID 23557933)
- [Plant Extracts co-treated with Resveratrol] results in decreased expression of EN2 mRNA (PMID 23557933)
- [Plant Extracts co-treated with Resveratrol] results in decreased expression of ENAH mRNA (PMID 23557933)
- Plant Extracts affects the reaction [Lipopolysaccharides affects the expression of ENC1 mRNA] (PMID 28070326)
- Plant Extracts results in increased expression of and affects the localization of ENDOG protein (PMID 26122529)
- [Plant Extracts co-treated with Resveratrol] results in increased expression of ENOSF1 mRNA (PMID 23557933)
- [Plant Extracts co-treated with Resveratrol] results in decreased expression of ENTPD3 mRNA (PMID 23557933)
- [Plant Extracts co-treated with Resveratrol] results in increased expression of ENTPD5 mRNA (PMID 23557933)
- [Plant Extracts co-treated with Resveratrol] results in decreased expression of ENTPD8 mRNA (PMID 23557933)
- [Plant Extracts co-treated with Resveratrol] results in decreased expression of ENTREP2 mRNA (PMID 23557933)
- [Plant Extracts co-treated with Resveratrol] results in decreased expression of ENTREP3 mRNA (PMID 23557933)
- [Plant Extracts co-treated with Resveratrol] results in increased expression of EOGT mRNA (PMID 23557933)
- [Plant Extracts co-treated with Resveratrol] results in increased expression of EOLA1 mRNA (PMID 23557933)
- [Plant Extracts co-treated with Resveratrol] results in increased expression of EOLA2 mRNA (PMID 23557933)
- [Plant Extracts co-treated with Resveratrol] results in decreased expression of EPB41L1 mRNA (PMID 23557933)
- [Plant Extracts co-treated with Resveratrol] results in increased expression of EPB41L2 mRNA (PMID 23557933)
- [Plant Extracts co-treated with Resveratrol] results in increased expression of EPB41L3 mRNA (PMID 23557933)
- [Plant Extracts co-treated with Resveratrol] results in increased expression of EPB41L4A-AS1 mRNA (PMID 23557933)
- [Plant Extracts co-treated with Resveratrol] results in increased expression of EPC1 mRNA (PMID 23557933)
- [Plant Extracts co-treated with Resveratrol] results in increased expression of EPM2AIP1 mRNA (PMID 23557933)
- [Plant Extracts co-treated with Resveratrol] results in decreased expression of EPN2 mRNA (PMID 23557933)
- [Plant Extracts co-treated with Resveratrol] results in decreased expression of EPN3 mRNA (PMID 23557933)
- [Plant Extracts co-treated with Resveratrol] results in decreased expression of EPOR mRNA (PMID 23557933)
- [Plant Extracts co-treated with Resveratrol] results in decreased expression of EPPIN mRNA (PMID 23557933)
- [Plant Extracts co-treated with Resveratrol] results in increased expression of EPRS1 mRNA (PMID 23557933)
- [Plant Extracts co-treated with Resveratrol] results in decreased expression of EPS8L2 mRNA (PMID 23557933)
- [Plant Extracts co-treated with Resveratrol] results in increased expression of ERCC3 mRNA (PMID 23557933)
- [Plant Extracts co-treated with Resveratrol] results in increased expression of ERCC4 mRNA (PMID 23557933)
- [Plant Extracts co-treated with Resveratrol] results in increased expression of ERCC5 mRNA (PMID 23557933)
- [Plant Extracts co-treated with Resveratrol] results in increased expression of ERCC6L2 mRNA (PMID 23557933)
- [Plant Extracts co-treated with Resveratrol] results in increased expression of ERCC8 mRNA (PMID 23557933)
- [Plant Extracts co-treated with Resveratrol] results in increased expression of ERICH1 mRNA (PMID 23557933)
- [Plant Extracts co-treated with Resveratrol] results in increased expression of ERMARD mRNA (PMID 23557933)
- [Plant Extracts co-treated with Resveratrol] results in increased expression of ERO1A mRNA (PMID 23557933)
- [Plant Extracts co-treated with Resveratrol] results in increased expression of ERO1B mRNA (PMID 23557933)
- [Plant Extracts co-treated with Resveratrol] results in decreased expression of ERVFRD-1 mRNA (PMID 23557933)
- [Plant Extracts co-treated with Resveratrol] results in decreased expression of ERVMER34-1 mRNA (PMID 23557933)
- [Plant Extracts co-treated with Resveratrol] results in decreased expression of ERVW-1 mRNA (PMID 23557933)
- [Plant Extracts co-treated with Resveratrol] results in increased expression of ESCO1 mRNA (PMID 23557933)
- [Plant Extracts co-treated with Resveratrol] results in increased expression of ESF1 mRNA (PMID 23557933)
- [Plant Extracts co-treated with Resveratrol] results in decreased expression of ESPL1 mRNA (PMID 23557933)
- [Plant Extracts co-treated with Resveratrol] results in decreased expression of ESPN mRNA (PMID 23557933)
- [Plant Extracts co-treated with Resveratrol] results in decreased expression of ESPNL mRNA (PMID 23557933)
- [Plant Extracts co-treated with Resveratrol] results in decreased expression of ESPNP mRNA (PMID 23557933)
- 2-methyl-2H-pyrazole-3-carboxylic acid (2-methyl-4-o-tolylazophenyl)amide inhibits the reaction [Plant Extracts results in decreased expression of ESR1 protein] (PMID 32986415)
- benzyloxycarbonylleucyl-leucyl-leucine aldehyde inhibits the reaction [Plant Extracts results in decreased expression of ESR1 protein] (PMID 32986415)
- Plant Extracts binds to and results in increased activity of ESR1 protein (PMID 16076101)
- Plant Extracts inhibits the reaction [Estradiol binds to ESR1 protein] (PMID 11368622, 16566672)
- Plant Extracts inhibits the reaction [Tetradecanoylphorbol Acetate results in increased expression of ESR1 mRNA] (PMID 20559769)
- Plant Extracts promotes the reaction [Tamoxifen inhibits the reaction [Tetradecanoylphorbol Acetate results in increased expression of ESR1 mRNA]] (PMID 20559769)
- Plant Extracts binds to and results in increased activity of ESR2 protein (PMID 16076101)
- Plant Extracts inhibits the reaction [Estradiol binds to ESR2 protein] (PMID 11368622)
- Plant Extracts inhibits the reaction [Tetradecanoylphorbol Acetate results in increased expression of ESR2 mRNA] (PMID 20559769)
- Plant Extracts promotes the reaction [Tamoxifen inhibits the reaction [Tetradecanoylphorbol Acetate results in increased expression of ESR2 mRNA]] (PMID 20559769)
- [Plant Extracts co-treated with Resveratrol] results in decreased expression of ESRP1 mRNA (PMID 23557933)
- [Plant Extracts co-treated with Resveratrol] results in increased expression of ETFA mRNA (PMID 23557933)
- [Plant Extracts co-treated with Resveratrol] results in increased expression of ETFDH mRNA (PMID 23557933)
- [Plant Extracts co-treated with Resveratrol] results in decreased expression of ETV2 mRNA (PMID 23557933)
- [Plant Extracts co-treated with Resveratrol] results in decreased expression of EVPL mRNA (PMID 23557933)
- [Plant Extracts co-treated with Resveratrol] results in decreased expression of EVX1 mRNA (PMID 23557933)
- [Plant Extracts co-treated with Resveratrol] results in decreased expression of EWSAT1 mRNA (PMID 23557933)
- [Plant Extracts co-treated with Resveratrol] results in increased expression of EWSR1 mRNA (PMID 23557933)
- [Plant Extracts co-treated with Resveratrol] results in increased expression of EXD2 mRNA (PMID 23557933)
- [Plant Extracts co-treated with Resveratrol] results in increased expression of EXOC1 mRNA (PMID 23557933)
- [Plant Extracts co-treated with Resveratrol] results in decreased expression of EXOC3L mRNA (PMID 23557933)
- [Plant Extracts co-treated with Resveratrol] results in decreased expression of EXOC3L2 mRNA (PMID 23557933)
- [Plant Extracts co-treated with Resveratrol] results in increased expression of EXOC5 mRNA (PMID 23557933)
- [Plant Extracts co-treated with Resveratrol] results in increased expression of EXOC6 mRNA (PMID 23557933)
- [Plant Extracts co-treated with Resveratrol] results in increased expression of EXOG mRNA (PMID 23557933)
- [Plant Extracts co-treated with Resveratrol] results in increased expression of EXOSC1 mRNA (PMID 23557933)
- [Plant Extracts co-treated with Resveratrol] results in decreased expression of EXOSC5 mRNA (PMID 23557933)
- [Plant Extracts co-treated with Resveratrol] results in increased expression of EXOSC5 mRNA (PMID 23557933)
- [Plant Extracts co-treated with Resveratrol] results in decreased expression of EYA1 mRNA (PMID 23557933)
- [Plant Extracts co-treated with Resveratrol] results in decreased expression of EYA2 mRNA (PMID 23557933)
- [Plant Extracts co-treated with Resveratrol] results in decreased expression of EYA4 mRNA (PMID 23557933)
- [Plant Extracts co-treated with Resveratrol] results in increased expression of F2R mRNA (PMID 23557933)
- Plant Extracts inhibits the reaction [Oxygen deficiency results in increased expression of F2R mRNA] (PMID 23452621)
- [Plant Extracts co-treated with Resveratrol] results in decreased expression of F2RL3 mRNA (PMID 23557933)
- [Plant Extracts results in increased abundance of Cannabinoids] inhibits the reaction [TNF protein results in increased expression of F3 mRNA] (PMID 31250491)
- [Plant Extracts co-treated with Resveratrol] results in decreased expression of FABP6 mRNA (PMID 23557933)
- [Plant Extracts co-treated with Resveratrol] results in decreased expression of FABP7 mRNA (PMID 23557933)
- Plant Extracts inhibits the reaction [Oxygen deficiency results in increased expression of FADD mRNA] (PMID 23452621)
- [Plant Extracts co-treated with Resveratrol] results in increased expression of FADS1 mRNA (PMID 23557933)
- [Plant Extracts co-treated with Resveratrol] results in decreased expression of FAIM2 mRNA (PMID 23557933)
- [Plant Extracts co-treated with Resveratrol] results in decreased expression of FAM110C mRNA (PMID 23557933)
- [Plant Extracts co-treated with Resveratrol] results in decreased expression of FAM117A mRNA (PMID 23557933)
- [Plant Extracts co-treated with Resveratrol] results in decreased expression of FAM131B mRNA (PMID 23557933)
- [Plant Extracts co-treated with Resveratrol] results in decreased expression of FAM131C mRNA (PMID 23557933)
- [Plant Extracts co-treated with Resveratrol] results in increased expression of FAM133B mRNA (PMID 23557933)
- [Plant Extracts co-treated with Resveratrol] results in decreased expression of FAM138D mRNA (PMID 23557933)
- [Plant Extracts co-treated with Resveratrol] results in increased expression of FAM13B mRNA (PMID 23557933)
- [Plant Extracts co-treated with Resveratrol] results in increased expression of FAM162A mRNA (PMID 23557933)
- [Plant Extracts co-treated with Resveratrol] results in decreased expression of FAM163B mRNA (PMID 23557933)
- [Plant Extracts co-treated with Resveratrol] results in decreased expression of FAM167B mRNA (PMID 23557933)
- [Plant Extracts co-treated with Resveratrol] results in decreased expression of FAM168A mRNA (PMID 23557933)
- [Plant Extracts co-treated with Resveratrol] results in decreased expression of FAM170A mRNA (PMID 23557933)
- [Plant Extracts co-treated with Resveratrol] results in decreased expression of FAM170B mRNA (PMID 23557933)
- [Plant Extracts co-treated with Resveratrol] results in decreased expression of FAM174C mRNA (PMID 23557933)
- [Plant Extracts co-treated with Resveratrol] results in decreased expression of FAM178B mRNA (PMID 23557933)
- [Plant Extracts co-treated with Resveratrol] results in decreased expression of FAM182A mRNA (PMID 23557933)
- [Plant Extracts co-treated with Resveratrol] results in decreased expression of FAM184B mRNA (PMID 23557933)
- [Plant Extracts co-treated with Resveratrol] results in increased expression of FAM185A mRNA (PMID 23557933)
- [Plant Extracts co-treated with Resveratrol] results in increased expression of FAM199X mRNA (PMID 23557933)
- [Plant Extracts co-treated with Resveratrol] results in increased expression of FAM200B mRNA (PMID 23557933)
- [Plant Extracts co-treated with Resveratrol] results in increased expression of FAM210A mRNA (PMID 23557933)
- [Plant Extracts co-treated with Resveratrol] results in decreased expression of FAM215A mRNA (PMID 23557933)
- [Plant Extracts co-treated with Resveratrol] results in increased expression of FAM217B mRNA (PMID 23557933)
- [Plant Extracts co-treated with Resveratrol] results in decreased expression of FAM219A mRNA (PMID 23557933)
- [Plant Extracts co-treated with Resveratrol] results in increased expression of FAM221A mRNA (PMID 23557933)
- [Plant Extracts co-treated with Resveratrol] results in decreased expression of FAM222A mRNA (PMID 23557933)
- [Plant Extracts co-treated with Resveratrol] results in decreased expression of FAM222B mRNA (PMID 23557933)
- [Plant Extracts co-treated with Resveratrol] results in decreased expression of FAM241B mRNA (PMID 23557933)
- [Plant Extracts co-treated with Resveratrol] results in decreased expression of FAM27E3 mRNA (PMID 23557933)
- [Plant Extracts co-treated with Resveratrol] results in increased expression of FAM32A mRNA (PMID 23557933)
- [Plant Extracts co-treated with Resveratrol] results in decreased expression of FAM3A mRNA (PMID 23557933)
- [Plant Extracts co-treated with Resveratrol] results in decreased expression of FAM3D mRNA (PMID 23557933)
- [Plant Extracts co-treated with Resveratrol] results in decreased expression of FAM47A mRNA (PMID 23557933)
- [Plant Extracts co-treated with Resveratrol] results in increased expression of FAM72D mRNA (PMID 23557933)
- [Plant Extracts co-treated with Resveratrol] results in increased expression of FAM76A mRNA (PMID 23557933)
- [Plant Extracts co-treated with Resveratrol] results in decreased expression of FAM78B mRNA (PMID 23557933)
- [Plant Extracts co-treated with Resveratrol] results in decreased expression of FAM83A-AS1 mRNA (PMID 23557933)
- [Plant Extracts co-treated with Resveratrol] results in decreased expression of FAM83E mRNA (PMID 23557933)
- [Plant Extracts co-treated with Resveratrol] results in decreased expression of FAM86EP mRNA (PMID 23557933)
- [Plant Extracts co-treated with Resveratrol] results in decreased expression of FAM86JP mRNA (PMID 23557933)
- [Plant Extracts co-treated with Resveratrol] results in decreased expression of FAM87B mRNA (PMID 23557933)
- [Plant Extracts co-treated with Resveratrol] results in increased expression of FAM91A1 mRNA (PMID 23557933)
- [Plant Extracts co-treated with Resveratrol] results in increased expression of FAM98A mRNA (PMID 23557933)
- [Plant Extracts co-treated with Resveratrol] results in increased expression of FAN1 mRNA (PMID 23557933)
- [Plant Extracts co-treated with Resveratrol] results in increased expression of FANCD2 mRNA (PMID 23557933)
- [Plant Extracts co-treated with Resveratrol] results in increased expression of FANCF mRNA (PMID 23557933)
- MIR23A affects the reaction [Plant Extracts results in decreased expression of FANCG protein] (PMID 21750350)
- MIR23A promotes the reaction [Plant Extracts results in decreased expression of FANCG mRNA] (PMID 21750350)
- Plant Extracts promotes the reaction [[MIR23A binds to FANCG 3' UTR] which results in decreased expression of FANCG protein] (PMID 21750350, 21750350)
- [Plant Extracts co-treated with Resveratrol] results in increased expression of FANCI mRNA (PMID 23557933)
- [Plant Extracts co-treated with Resveratrol] results in increased expression of FANCM mRNA (PMID 23557933)
- [Plant Extracts co-treated with Resveratrol] results in increased expression of FAR1 mRNA (PMID 23557933)
- Plant Extracts inhibits the reaction [Oxygen deficiency results in increased expression of FASLG mRNA] (PMID 23452621)
- [Plant Extracts co-treated with Resveratrol] results in decreased expression of FASTK mRNA (PMID 23557933)
- [Plant Extracts co-treated with Resveratrol] results in increased expression of FASTKD1 mRNA (PMID 23557933)
- [Plant Extracts co-treated with Resveratrol] results in increased expression of FASTKD2 mRNA (PMID 23557933)
- [Plant Extracts co-treated with Resveratrol] results in increased expression of FBH1 mRNA (PMID 23557933)
- [Plant Extracts co-treated with Resveratrol] results in decreased expression of FBLIM1 mRNA (PMID 23557933)
- [Plant Extracts co-treated with Resveratrol] results in decreased expression of FBLN2 mRNA (PMID 23557933)
- [Plant Extracts co-treated with Resveratrol] results in decreased expression of FBRS mRNA (PMID 23557933)
- [Plant Extracts co-treated with Resveratrol] results in decreased expression of FBRSL1 mRNA (PMID 23557933)
- [Plant Extracts co-treated with Resveratrol] results in decreased expression of FBXL16 mRNA (PMID 23557933)
- [Plant Extracts co-treated with Resveratrol] results in decreased expression of FBXL18 mRNA (PMID 23557933)
- [Plant Extracts co-treated with Resveratrol] results in increased expression of FBXL20 mRNA (PMID 23557933)
- [Plant Extracts co-treated with Resveratrol] results in increased expression of FBXL3 mRNA (PMID 23557933)
- [Plant Extracts co-treated with Resveratrol] results in decreased expression of FBXL6 mRNA (PMID 23557933)
- [Plant Extracts co-treated with Resveratrol] results in decreased expression of FBXL7 mRNA (PMID 23557933)
- [Plant Extracts co-treated with Resveratrol] results in decreased expression of FBXL9P mRNA (PMID 23557933)
- [Plant Extracts co-treated with Resveratrol] results in increased expression of FBXO11 mRNA (PMID 23557933)
- [Plant Extracts co-treated with Resveratrol] results in decreased expression of FBXO17 mRNA (PMID 23557933)
- [Plant Extracts co-treated with Resveratrol] results in increased expression of FBXO22 mRNA (PMID 23557933)
- [Plant Extracts co-treated with Resveratrol] results in increased expression of FBXO30 mRNA (PMID 23557933)
- [Plant Extracts co-treated with Resveratrol] results in increased expression of FBXO34 mRNA (PMID 23557933)
- [Plant Extracts co-treated with Resveratrol] results in increased expression of FBXO45 mRNA (PMID 23557933)
- [Plant Extracts co-treated with Resveratrol] results in decreased expression of FBXO46 mRNA (PMID 23557933)
- [Plant Extracts co-treated with Resveratrol] results in increased expression of FBXO48 mRNA (PMID 23557933)
- [Plant Extracts co-treated with Resveratrol] results in increased expression of FBXO9 mRNA (PMID 23557933)
- [Plant Extracts co-treated with Resveratrol] results in increased expression of FBXW2 mRNA (PMID 23557933)
- [Plant Extracts co-treated with Resveratrol] results in increased expression of FCHSD1 mRNA (PMID 23557933)
- [Plant Extracts co-treated with Resveratrol] results in increased expression of FCHSD2 mRNA (PMID 23557933)
- [Plant Extracts co-treated with Resveratrol] results in decreased expression of FCMR mRNA (PMID 23557933)
- [Plant Extracts co-treated with Resveratrol] results in decreased expression of FCN3 mRNA (PMID 23557933)
- [Plant Extracts co-treated with Resveratrol] results in increased expression of FEM1B mRNA (PMID 23557933)
- [Plant Extracts co-treated with Resveratrol] results in increased expression of FER mRNA (PMID 23557933)
- [Plant Extracts co-treated with Resveratrol] results in decreased expression of FER1L6-AS2 mRNA (PMID 23557933)
- [Plant Extracts co-treated with Resveratrol] results in increased expression of FEZ2 mRNA (PMID 23557933)
- [Plant Extracts co-treated with Resveratrol] results in decreased expression of FEZF1 mRNA (PMID 23557933)
- [Plant Extracts co-treated with Resveratrol] results in decreased expression of FEZF2 mRNA (PMID 23557933)
- [Plant Extracts co-treated with Resveratrol] results in decreased expression of FFAR1 mRNA (PMID 23557933)
- [Plant Extracts co-treated with Resveratrol] results in decreased expression of FFAR3 mRNA (PMID 23557933)
- [Plant Extracts co-treated with Resveratrol] results in decreased expression of FGD5 mRNA (PMID 23557933)
- [Plant Extracts co-treated with Resveratrol] results in decreased expression of FGF10 mRNA (PMID 23557933)
- [Plant Extracts co-treated with Resveratrol] results in decreased expression of FGF11 mRNA (PMID 23557933)
- [Plant Extracts co-treated with Resveratrol] results in decreased expression of FGF12 mRNA (PMID 23557933)
- [Plant Extracts co-treated with Resveratrol] results in decreased expression of FGF16 mRNA (PMID 23557933)
- [Plant Extracts results in increased abundance of Cannabinoids] inhibits the reaction [TNF protein results in increased expression of FGF2 mRNA] (PMID 31250491)
- [Plant Extracts co-treated with Resveratrol] results in decreased expression of FGF23 mRNA (PMID 23557933)
- [Plant Extracts co-treated with Resveratrol] results in decreased expression of FGF6 mRNA (PMID 23557933)
- [Plant Extracts results in increased abundance of Cannabinoids] inhibits the reaction [TNF protein results in increased expression of FGF7 mRNA] (PMID 31250491)
- [Plant Extracts co-treated with Resveratrol] results in decreased expression of FGF8 mRNA (PMID 23557933)
- [Plant Extracts co-treated with Resveratrol] results in increased expression of FGFR1OP2 mRNA (PMID 23557933)
- [Plant Extracts co-treated with Resveratrol] results in increased expression of FH mRNA (PMID 23557933)
- [Plant Extracts co-treated with Resveratrol] results in decreased expression of FHDC1 mRNA (PMID 23557933)
- [Plant Extracts co-treated with Resveratrol] results in decreased expression of FIBCD1 mRNA (PMID 23557933)
- [Plant Extracts co-treated with Resveratrol] results in increased expression of FIG4 mRNA (PMID 23557933)
- [Plant Extracts co-treated with Resveratrol] results in decreased expression of FKBP10 mRNA (PMID 23557933)
- [Plant Extracts co-treated with Resveratrol] results in increased expression of FKBP14 mRNA (PMID 23557933)
- [Plant Extracts co-treated with Resveratrol] results in decreased expression of FKBP1B mRNA (PMID 23557933)
- [Plant Extracts co-treated with Resveratrol] results in decreased expression of FKBP8 mRNA (PMID 23557933)
- [Plant Extracts co-treated with Resveratrol] results in decreased expression of FKBPL mRNA (PMID 23557933)
- [Plant Extracts co-treated with Resveratrol] results in decreased expression of FLRT1 mRNA (PMID 23557933)
- [Plant Extracts co-treated with Resveratrol] results in decreased expression of FLRT2 mRNA (PMID 23557933)
- [Plant Extracts co-treated with Resveratrol] results in decreased expression of FLT3LG mRNA (PMID 23557933)
- [Plant Extracts co-treated with Resveratrol] results in decreased expression of FLYWCH1 mRNA (PMID 23557933)
- [Plant Extracts co-treated with Resveratrol] results in decreased expression of FMO2 mRNA (PMID 23557933)
- [Plant Extracts co-treated with Resveratrol] results in increased expression of FMO5 mRNA (PMID 23557933)
- [Plant Extracts co-treated with Resveratrol] results in increased expression of FMR1 mRNA (PMID 23557933)
- Plant Extracts affects the reaction [Lipopolysaccharides affects the expression of FN1 mRNA] (PMID 28070326)
- Plant Extracts inhibits the reaction [TGFB1 protein results in increased expression of FN1 protein] (PMID 28258635)
- [Plant Extracts co-treated with Resveratrol] results in increased expression of FN3KRP mRNA (PMID 23557933)
- [Plant Extracts co-treated with Resveratrol] results in increased expression of FNDC3A mRNA (PMID 23557933)
- [Plant Extracts co-treated with Resveratrol] results in decreased expression of FNDC4 mRNA (PMID 23557933)
- Plant Extracts inhibits the reaction [Oxygen deficiency results in increased expression of FOS mRNA] (PMID 23452621)
- Plant Extracts inhibits the reaction [Tetradecanoylphorbol Acetate results in increased expression of and results in increased activity of FOS protein] (PMID 22634262)
- [Plant Extracts co-treated with Resveratrol] results in decreased expression of FOSL1 mRNA (PMID 23557933)
- [Plant Extracts co-treated with Resveratrol] results in decreased expression of FOXD2 mRNA (PMID 23557933)
- [Plant Extracts co-treated with Resveratrol] results in decreased expression of FOXF1 mRNA (PMID 23557933)
- [Plant Extracts co-treated with Resveratrol] results in decreased expression of FOXG1 mRNA (PMID 23557933)
- [Plant Extracts co-treated with Resveratrol] results in decreased expression of FOXI1 mRNA (PMID 23557933)
- [Plant Extracts co-treated with Resveratrol] results in decreased expression of FOXI2 mRNA (PMID 23557933)
- [Plant Extracts co-treated with Resveratrol] results in decreased expression of FOXJ2 mRNA (PMID 23557933)
- [Plant Extracts co-treated with Resveratrol] results in decreased expression of FOXL1 mRNA (PMID 23557933)
- [Plant Extracts co-treated with Resveratrol] results in decreased expression of FOXL2 mRNA (PMID 23557933)
